Receptor: A0A0G2JGM8
Organism: Mus musculus

Ligands in cell-cell communication lists:
A0A0A0MQB7: listed by OmniPath ligrecextra; PMID 27091502, 34022279, 24273166, 25728924, 35907405
A0A1D5RM80: listed by OmniPath ligrecextra; PMID 27091502, 34022279, 24273166, 25728924, 35907405
Flrt3 (Leucine-rich repeat transmembrane protein FLRT3): listed by OmniPath ligrecextra; PMID 27091502, 34022279, 24273166, 25728924, 35907405
Shank1 (SH3 and multiple ankyrin repeat domains protein 1): listed by OmniPath ligrecextra; PMID 10964907
Tenm1 (Teneurin-1): listed by OmniPath ligrecextra; PMID 27091502, 34022279, 24273166, 25728924, 35907405
Tenm4 (Teneurin-4): listed by OmniPath ligrecextra; PMID 27091502, 34022279, 24273166, 25728924, 35907405